Ugt2b5 (MGI:MGI:98900)
Organism: Mus musculus
Type: Gene Ontology causal activity model

Other statements:
- Ugt2b5 (located in mitochondrial inner membrane) [PMID 12865426]